Ortholog: solute carrier family 6 (neurotransmitter transporter, amino acid/orphan) member 15/16/17/18/20
KEGG ortholog K05048
Symbol: SLC6A15S

Diseases
Autosomal recessive intellectual developmental disorder (H00768)
Iminoglycinuria (H00905)
Hyperglycinuria (H01304)

Functional classification
KEGG Orthology (KO) > Brite Hierarchies > Protein families: signaling and cellular processes > Transporters
Transporters > Solute carrier family (SLC) > SLC6: Sodium- and chloride-dependent neurotransmitter transporter

Genes in model organisms
Homo sapiens (human): SLC6A16, SLC6A18, SLC6A17, SLC6A20, SLC6A15
Mus musculus (house mouse): Slc6a20a, Slc6a15, Slc6a18, Slc6a20b, Slc6a17, Slc6a16
Drosophila melanogaster (fruit fly): CG10804, CG43066
Rattus norvegicus (rat): Slc6a20a, Slc6a15, Slc6a16, Slc6a18, Slc6a20b, Slc6a17
Danio rerio (zebrafish): slc6a18, slc6a16a, slc6a15, slc6a16b, slc6a17

Cross-references
GO: 0005328
TC: 2.A.22.6

References
Hahn MK and Blakely RD. The functional impact of SLC6 transporter genetic variation. Annu Rev Pharmacol Toxicol 47:401-41 (2007) doi:10.1146/annurev.pharmtox.47.120505.105242
Thimgan MS et al. Comparative sequence analysis and tissue localization of members of the SLC6 family of transporters in adult Drosophila melanogaster. J Exp Biol 209:3383-404 (2006) doi:10.1242/jeb.02328
Kowalczuk S et al. Molecular cloning of the mouse IMINO system: an Na+- and Cl--dependent proline transporter. Biochem J 386:417-22 (2005) doi:10.1042/BJ20050100
